EC 2.7.7.103: L-glutamine-phosphate cytidylyltransferase (BRENDA)
BRENDA pathways: teichoic acid biosynthesis
KEGG pathways: Glycerophospholipid metabolism
MetaCyc pathways: cytidine-5'-diphosphate-glycerol biosynthesis; lipid A-core biosynthesis (P. gingivalis); poly(3-O-beta-D-glucopyranosyl-N-acetylgalactosamine 1-phosphate) wall teichoic acid biosynthesis; poly(glycerol phosphate) wall teichoic acid biosynthesis; poly(ribitol phosphate) wall teichoic acid biosynthesis I (B. subtilis); poly(ribitol phosphate) wall teichoic acid biosynthesis II (S. aureus)

Protein:
- Cj1416c (Q0P8J8); Campylobacter jejuni subsp. jejuni serotype O:2, Campylobacter jejuni subsp. jejuni serotype O:2 ATCC 700819 [Taylor 2017]
- Cj1416c (Q0P8J8) (serotype O2); Campylobacter jejuni subsp. jejuni, Campylobacter jejuni subsp. jejuni ATCC 700819, Campylobacter jejuni subsp. jejuni NCTC 11168 [Taylor 2019]

Natural substrates and products:
- CTP + N5-phospho-L-glutamine -> diphosphate + N5-(cytidine 5'-diphosphoramidyl)-L-glutamine; Campylobacter jejuni subsp. jejuni, Campylobacter jejuni subsp. jejuni NCTC 11168, Campylobacter jejuni subsp. jejuni ATCC 700819 [Taylor 2019]

Substrates and products:
- in the presence of MnCTP, Cj1416 can directly catalyze the formation of cytidine diphosphoramidate from phosphoramidate and MnCTP. In addition, it catalyzes the formation of 12 different reaction products using L-glutamine phosphate, phosphoramidate, methyl phosphate, methyl phosphonate, phosphate, arsenate, ethanolamine phosphate, glycerol-1-phosphate, glycerol-2-phosphate, serinol phosphate, L-serine phosphate, or 3-phospho-D-glycerate as the nucleophile to displace pyrophosphate from CTP. No activity is detected with MgATP as a substrate. Expansion in the substrate profile of Cj1416 when the reaction is catalyzed in the presence of MnCTP, substrate specificity of Cj1416, overview. NMR product analysis; Campylobacter jejuni subsp. jejuni, Campylobacter jejuni subsp. jejuni NCTC 11168, Campylobacter jejuni subsp. jejuni ATCC 700819 [Taylor 2019]
- CTP + 3'-phosphocytidine 5'-diphosphoramidate -> diphosphate + 3'-phospho-5'-cytidine diphosphoramidate; Campylobacter jejuni subsp. jejuni, Campylobacter jejuni subsp. jejuni NCTC 11168, Campylobacter jejuni subsp. jejuni ATCC 700819 [Taylor 2019]
- CTP + 3-phospho-D-glycerate -> diphosphate + 2-hydroxy-2-oxo-1,3,2lambda5-dioxaphospholane-4-carboxylic acid; Campylobacter jejuni subsp. jejuni, Campylobacter jejuni subsp. jejuni NCTC 11168, Campylobacter jejuni subsp. jejuni ATCC 700819 [Taylor 2019]
- CTP + 3-phospho-D-glycerate -> diphosphate + CDP-3-D-glycerate; Campylobacter jejuni subsp. jejuni [Taylor 2019]
- CTP + arsenate -> diphosphate + ?; Campylobacter jejuni subsp. jejuni [Taylor 2019]
- CTP + ethanolamine phosphate -> diphosphate + CDP-ethanolamine; Campylobacter jejuni subsp. jejuni, Campylobacter jejuni subsp. jejuni NCTC 11168, Campylobacter jejuni subsp. jejuni ATCC 700819 [Taylor 2019]
- CTP + glycerol-1-phosphate -> diphosphate + 2-hydroxy-4-(hydroxymethyl)-1,3,2lambda5-dioxaphospholan-2-one + CMP; Campylobacter jejuni subsp. jejuni [Taylor 2019]
- CTP + glycerol-1-phosphate -> diphosphate + CDP-glycerol; Campylobacter jejuni subsp. jejuni [Taylor 2019]
- CTP + glycerol-2-phosphate -> diphosphate + 2-hydroxy-4-(hydroxymethyl)-1,3,2lambda5-dioxaphospholan-2-one + CMP; Campylobacter jejuni subsp. jejuni [Taylor 2019]
- CTP + glycerol-2-phosphate -> diphosphate + CDP-2-glycerol; Campylobacter jejuni subsp. jejuni [Taylor 2019]
- CTP + L-serine phosphate -> diphosphate + CDP-L-serine; Campylobacter jejuni subsp. jejuni [Taylor 2019]
- CTP + methyl phosphate -> diphosphate + O-methyl-CDP; Campylobacter jejuni subsp. jejuni [Taylor 2019]
- CTP + methyl phosphonate -> diphosphate + CMP methyl phosphonate; Campylobacter jejuni subsp. jejuni [Taylor 2019]
- CTP + N5-phospho-L-glutamine -> diphosphate + N5-(cytidine 5'-diphosphoramidyl)-L-glutamine; Campylobacter jejuni subsp. jejuni serotype O:2, Campylobacter jejuni subsp. jejuni serotype O:2 ATCC 700819 [Taylor 2017]
- CTP + phosphate -> diphosphate + CDP; Campylobacter jejuni subsp. jejuni [Taylor 2019]
- CTP + phosphoramidate -> diphosphate + cytidine 5'-diphosphoramidate; Campylobacter jejuni subsp. jejuni [Taylor 2019]
- CTP + serinol phosphate -> diphosphate + CDP-serinol; Campylobacter jejuni subsp. jejuni [Taylor 2019]

Metals and ions:
- limited activity with Mg2+, expansion in the substrate profile of Cj1416 when the reaction is catalyzed in the presence of MnCTP; Campylobacter jejuni subsp. jejuni [Taylor 2019]
- Mg2+ (limited activity); Campylobacter jejuni subsp. jejuni [Taylor 2019]
- Mn2+ (required, can replace Mg2+, manganese-induced promiscuity of Cj1416); Campylobacter jejuni subsp. jejuni [Taylor 2019]

KM:
- 0.12 mM for N5-phospho-L-glutamine (pH 8.0, 25°C); Campylobacter jejuni subsp. jejuni serotype O:2 [Taylor 2017]
- 0.17 mM for CTP (pH 8.0, 25°C); Campylobacter jejuni subsp. jejuni serotype O:2 [Taylor 2017]

kcat:
- 0.095 s-1 for CTP (pH 8.0, 25°C); Campylobacter jejuni subsp. jejuni serotype O:2 [Taylor 2017]
- 0.095 s-1 for N5-phospho-L-glutamine (pH 8.0, 25°C); Campylobacter jejuni subsp. jejuni serotype O:2 [Taylor 2017]

kcat/KM:
- 5.7 mM-1 s-1 for CTP (pH 8.0, 25°C); Campylobacter jejuni subsp. jejuni serotype O:2 [Taylor 2017]
- 8 mM-1 s-1 for N5-phospho-L-glutamine (pH 8.0, 25°C); Campylobacter jejuni subsp. jejuni serotype O:2 [Taylor 2017]

Function:
- metabolism (Campylobacter jejuni, is a Gram-negative pathogen that contains a unique O-methyl phosphoramidate (MeOPN) on its capsular polysaccharide. Enzyme CTP/phosphoglutamine cytididylyltransferase (Cj1416) catalyzes the second step of the biosynthesis pathway, the displacement of diphosphate from MgCTP by L-glutamine phosphate to form CDP-L-glutamine); Campylobacter jejuni subsp. jejuni [Taylor 2019]
- physiological function (Campylobacter jejuni, is a Gram-negative pathogen that contains a unique O-methyl phosphoramidate (MeOPN) on its capsular polysaccharide. Enzyme CTP/phosphoglutamine cytididylyltransferase (Cj1416) catalyzes the second step of the biosynthesis pathway, the displacement of diphosphate from MgCTP by L-glutamine phosphate to form CDP-L-glutamine); Campylobacter jejuni subsp. jejuni [Taylor 2019]

pH optimum:
- 8 (assay at); Campylobacter jejuni subsp. jejuni serotype O:2, Campylobacter jejuni subsp. jejuni [Taylor 2017, Taylor 2019]

Temperature optimum:
- 30 °C (assay at); Campylobacter jejuni subsp. jejuni [Taylor 2019]

Cloning:
- gene Cj1416, recombinant expression of His6-tagged enzyme in Escherichia coli strain Rosetta (DE3); Campylobacter jejuni subsp. jejuni [Taylor 2019]

Purification:
- recombinant His6-tagged enzyme from Escherichia coli strain Rosetta (DE3) by nickel affinity chromatography; Campylobacter jejuni subsp. jejuni [Taylor 2019]

Names used:
- Cj1416; Campylobacter jejuni subsp. jejuni serotype O:2, Campylobacter jejuni subsp. jejuni [Taylor 2017, Taylor 2019]
- CTP/phosphoglutamine cytididylyltransferase; Campylobacter jejuni subsp. jejuni [Taylor 2019]
- phosphoglutamine cytidylyltransferase; Campylobacter jejuni subsp. jejuni [Taylor 2019]

References:
[Taylor 2017] Taylor, Z.; Brown, H.; Holden, H.; Raushel, F. Biosynthesis of nucleoside diphosphoramidates in Campylobacter jejuni (2017), Biochemistry, 56, 6079-6082 .
[Taylor 2019] Taylor, Z.W.; Raushel, F.M. Manganese-induced substrate promiscuity in the reaction catalyzed by phosphoglutamine cytidylyltransferase from Campylobacter jejuni (2019), Biochemistry, 58, 2144-2151 .